Curated chemical-gene interactions, Comparative Toxicogenomics Database
Organism: Caenorhabditis elegans

Effects on cell and tissue processes:
- the compound inhibits the reaction [amyloid beta-protein (1-42) results in decreased determination of adult lifespan] (PMID 33817834)
- the compound promotes the reaction [Chlorpyrifos inhibits the reaction [1-nonanol affects olfactory behavior]] (PMID 39836634)
- the compound promotes the reaction [Chlorpyrifos inhibits the reaction [1-nonanol affects response to odorant]] (PMID 39836634)

Compound: Cannabidiol (MeSH D002185)
